MNXR202926: reaction in the MetaNetX namespace

Reaction: NADH (MNXM10) + a medium-chain 3-oxoacyl-CoA (MNXM1561343) = a medium-chain (3S)-3-hydroxyacyl-CoA (MNXM1561157) + NAD(+) (MNXM8)
Not balanced or not checked.
Compounds:
- NADH (MNXM10; chebi:57945), C21H27N7O14P2, charge -2, SMILES NC(=O)C1=CN([C@@H]2O[C@H](COP(=O)([O-])OP(=O)([O-])OC[C@H]3O[C@@H](N4C=NC5=C4N=CN=C5N)[C@H](O)[C@@H]3O)[C@@H](O)[C@H]2O)C=CC1
- a medium-chain 3-oxoacyl-CoA (MNXM1561343; chebi:229604), C24H33N7O18P3S*, charge -4, SMILES [*]C(=O)CC(=O)SCCNC(=O)CCNC(=O)[C@H](O)C(C)(C)COP(=O)([O-])OP(=O)([O-])OC[C@H]1O[C@@H](N2C=NC3=C2N=CN=C3N)[C@H](O)[C@@H]1OP(=O)([O-])[O-]
- a medium-chain (3S)-3-hydroxyacyl-CoA (MNXM1561157; chebi:191200), C24H35N7O18P3S*, charge -4, SMILES [*][C@H](O)CC(=O)SCCNC(=O)CCNC(=O)[C@H](O)C(C)(C)COP(=O)([O-])OP(=O)([O-])OC[C@H]1O[C@@H](N2C=NC3=C2N=CN=C3N)[C@H](O)[C@@H]1OP(=O)([O-])[O-]
- NAD(+) (MNXM8; chebi:57540), C21H26N7O14P2, charge -1, SMILES NC(=O)C1=CC=C[N+]([C@@H]2O[C@H](COP(=O)([O-])OP(=O)([O-])OC[C@H]3O[C@@H](N4C=NC5=C4N=CN=C5N)[C@H](O)[C@@H]3O)[C@@H](O)[C@H]2O)=C1

The same reaction in each source database:
- Rhea 78919: a medium-chain (3S)-3-hydroxyacyl-CoA + NAD(+) = a medium-chain 3-oxoacyl-CoA + NADH + H(+)
